Organism: Homo sapiens
Assembly: Heterooctamer

Components:
CCDC51 (Mitochondrial potassium channel, UniProt Q96ER9), 4 copies
ABCB8 (Mitochondrial potassium channel ATP-binding subunit, UniProt Q9NUT2), 4 copies

Evidence: physical interaction evidence used in manual assertion (ECO:0000353); intact:EBI-25759148
References: PMID 31435016, PMID 32653860

Complex: MITOK-MITOSUR mitochondrial potassium channel complex
Complex Portal accession: CPX-6083
Also called: mitoKATP complex

Mitochondrial inner membrane ATP-sensitive potassium channel which couples cell excitability with energy availability. Regulates homeostatic control of organelle volume and function during stress.

Properties: CCD51 is the channel forming subunit and ABCB8 is the regulatory subunit carrying the ATP-binding domain.

Gene Ontology: mitochondrial inner membrane (GO:0005743); mitochondrial ATP-gated potassium channel complex (GO:0062157); ATPase-coupled cation transmembrane transporter activity (GO:0019829); ATP binding (GO:0005524); cell volume homeostasis (GO:0006884); mitochondrial potassium ion transmembrane transport (GO:0140141)